Organism: Bacillus cereus (strain ZK / E33L)

Sub-pathway: oxaloacetate from (S)-malate (quinone route)
Step 1 of 1: Probable malate:quinone oxidoreductase, gene mqo (BCE33L2692), UniProt Q639Y8, EC 1.1.5.4
  (S)-malate + a quinone = a quinol + oxaloacetate [RHEA:46012]
  Cofactors: FAD
  Evidence for the pathway: by sequence model

Sub-pathway: succinate from succinyl-CoA (ligase route)
Step 1 of 1: Succinate--CoA ligase [ADP-forming] subunit beta, gene sucC (BCE33L3595), UniProt Q636J0, EC 6.2.1.5
  succinyl-CoA + ADP + phosphate => succinate + ATP + CoA [RHEA:17661]
  succinyl-CoA + GDP + phosphate => GTP + succinate + CoA [RHEA:22120]
  Cofactors: Mg(2+)
  Evidence for the pathway: by sequence model

Pathway: tricarboxylic acid cycle (carbohydrate metabolism) in Bacillus cereus (strain ZK / E33L).
